Constitutive androstane receptor pathway
Organism: Homo sapiens. WikiPathways WP2875.
Classified as: signaling pathway

The Constitutive Androstane Receptor (CAR) is a nuclear receptor and functions as a sensor for xenobiotics. It regulates transcription of genes encoding proteins in metabolism and excretion of xenobiotics.

Proteins on this pathway have targeted assays available via the CPTAC Assay Portal.

Steps of the pathway:
- Ligand binds NR1I3
- NR1I3:HSP90AA1:DNAJC7 complex is converted to NR1I3:Ligand complex + HSP90AA1:DNAJC7 complex
- NR1I3:Ligand complex leads to PBREM (RXRA:NR1I3:Ligand complex) (with RXRA [nucleus])

Also drawn, without a connecting line: (ABCB1, ABCC2, ABCC3); (UGT1A1, UGT1A4, UGT1A6, UGT1A9, UGT1A3); Coregulators (NCOA6, SP1, NCOA1, PPARGC1A, NCOA2, SMC1A); (CYP2C9, CYP2A6, CYP2C19, GSTA2, CYP3A5, CYP3A4, CYP2B6); (CYP4A11, SULT1A1, SULT2A1, ALAS1, EHHADH, FOXO1); PPP2R4 (PTPA)

Gene products (32): NR1I3, RXRA, PTPA, HSP90AA1, DNAJC7, NCOA6, SP1, NCOA1, PPARGC1A, NCOA2, SMC1A, CYP2C9, ABCB1, UGT1A1, ABCC2, CYP2A6, CYP4A11, CYP2C19, SULT1A1, GSTA2, CYP3A5, SULT2A1, CYP3A4, ALAS1, EHHADH, CYP2B6, ABCC3, UGT1A4, UGT1A6, UGT1A9, UGT1A3, FOXO1

Small molecules: Ligand (CHEBI:77326)

Diagram labels: CAR target genes; Phase 2 metabolism; Multi-drug resistance; Other; Drug and steroid metabolism; TATA box
Notes on components:
- NR1I3: nuclear receptor subfamily 1, group I, member 3
- RXRA: retinoid X receptor, alpha
- PPP2R4 (PTPA): plays a role in translocation of CAR
- HSP90AA1: heat shock protein 90kDa alpha (cytosolic), class A member 1
- DNAJC7: DnaJ (Hsp40) homolog, subfamily C, member 7
- NCOA6: nuclear receptor coactivator 6
- SP1: Sp1 transcription factor
- NCOA1: nuclear receptor coactivator 1
- PPARGC1A: peroxisome proliferator-activated receptor gamma, coactivator 1 alpha
- NCOA2: nuclear receptor coactivator 2
- SMC1A: structural maintenance of chromosomes 1A
- CYP2C9: cytochrome P450, family 2, subfamily C, polypeptide 9
- ABCB1: ATP-binding cassette, sub-family B (MDR/TAP), member 1
- ABCC2: ATP-binding cassette, sub-family C (CFTR/MRP), member 2
- CYP2A6: cytochrome P450, family 2, subfamily A, polypeptide 6
- CYP2C19: cytochrome P450, family 2, subfamily C, polypeptide 19
- SULT1A1: during fasting
- GSTA2: glutathione S-transferase alpha 2
- CYP3A5: cytochrome P450, family 3, subfamily A, polypeptide 5
- CYP3A4: cytochrome P450, family 3, subfamily A, polypeptide 4
- CYP2B6: cytochrome P450, family 2, subfamily B, polypeptide 6
- ABCC3: ATP-binding cassette, sub-family C (CFTR/MRP), member 3
Literature for components:
- RXRA: PMID 15610735, 11803135
- CYP2C9: PMID 18288955
- ABCB1: PMID 12611900
- UGT1A1: PMID 11343253
- ABCC2: PMID 15581595
- CYP2A6: PMID 12611900
- CYP4A11: PMID 15581595
- CYP2C19: PMID 18288955
- SULT1A1: PMID 15004031
- GSTA2: PMID 12611900
- CYP3A5: PMID 18288955
- SULT2A1: PMID 17595319
- CYP3A4: PMID 18288955
- ALAS1: PMID 12611900
- EHHADH: PMID 15581595
- CYP2B6: PMID 18288955
- ABCC3: PMID 15581595
- UGT1A4: PMID 21420387
- UGT1A6: PMID 21420387
- UGT1A9: PMID 21420387
- UGT1A3: PMID 21420387
- FOXO1: PMID 15340055
References:
- Gadaleta RM et al. (2010) Bile acids and their nuclear receptor FXR: Relevance for hepatobiliary and gastrointestinal disease. Biochim Biophys Acta. PMID 20399894
- Willson TM et al. (2002) PXR, CAR and drug metabolism. Nat Rev Drug Discov. PMID 12120277
- Gao H et al. (2008) Genome-wide identification of estrogen receptor alpha-binding sites in mouse liver. Mol Endocrinol. PMID 17901129
- Wang JC et al. (2004) Chromatin immunoprecipitation (ChIP) scanning identifies primary glucocorticoid receptor target genes. Proc Natl Acad Sci U S A. PMID 15501915
- Drocourt L et al. (2002) Expression of CYP3A4, CYP2B6, and CYP2C9 is regulated by the vitamin D receptor pathway in primary human hepatocytes. J Biol Chem. PMID 11991950
- Sugatani J et al. (2001) The phenobarbital response enhancer module in the human bilirubin UDP-glucuronosyltransferase UGT1A1 gene and regulation by the nuclear receptor CAR. Hepatology. PMID 11343253
- Weiss C et al. (2008) TCDD deregulates contact inhibition in rat liver oval cells via Ah receptor, JunD and cyclin A. Oncogene. PMID 17952121
- Rowlands JC et al. (1997) Aryl hydrocarbon receptor-mediated signal transduction. Crit Rev Toxicol. PMID 9099515
- Bock KW (2011) From differential induction of UDP-glucuronosyltransferases in rat liver to characterization of responsible ligand-activated transcription factors, and their multilevel crosstalk in humans. Biochem Pharmacol. PMID 21420387
- Handschin C et al. (2005) Regulatory network of lipid-sensing nuclear receptors: roles for CAR, PXR, LXR, and FXR. Arch Biochem Biophys. PMID 15581595
- Smoak KA et al. (2004) Mechanisms of glucocorticoid receptor signaling during inflammation. Mech Ageing Dev. PMID 15541765
- Hashimoto K et al. (2011) Crosstalk of thyroid hormone receptor and liver X receptor in lipid metabolism and beyond [Review]. Endocr J. PMID 21908933
- Cai Y et al. (2002) The role of hepatocyte RXR alpha in xenobiotic-sensing nuclear receptor-mediated pathways. Eur J Pharm Sci. PMID 11803135
- Maglich JM et al. (2003) Identification of a novel human constitutive androstane receptor (CAR) agonist and its use in the identification of CAR target genes. J Biol Chem. PMID 12611900
- Mandard S et al. (2004) Peroxisome proliferator-activated receptor alpha target genes. Cell Mol Life Sci. PMID 14999402
- Echchgadda I et al. (2007) The xenobiotic-sensing nuclear receptors pregnane X receptor, constitutive androstane receptor, and orphan nuclear receptor hepatocyte nuclear factor 4alpha in the regulation of human steroid-/bile acid-sulfotransferase. Mol Endocrinol. PMID 17595319
- Pascussi JM et al. (2003) The expression of CYP2B6, CYP2C9 and CYP3A4 genes: a tangle of networks of nuclear and steroid receptors. Biochim Biophys Acta. PMID 12573484
- Hariparsad N et al. (2009) Identification of pregnane-X receptor target genes and coactivator and corepressor binding to promoter elements in human hepatocytes. Nucleic Acids Res. PMID 19129222
- Marchand A et al. (2005) 2,3,7,8-Tetrachlorodibenzo-p-dioxin induces insulin-like growth factor binding protein-1 gene expression and counteracts the negative effect of insulin. Mol Pharmacol. PMID 15496506
- Le Vee M et al. (2010) Involvement of aryl hydrocarbon receptor in basal and 2,3,7,8-tetrachlorodibenzo-p-dioxin-induced expression of target genes in primary human hepatocytes. Toxicol In Vitro. PMID 20619336
- Maglich JM et al. (2004) The nuclear receptor CAR is a regulator of thyroid hormone metabolism during caloric restriction. J Biol Chem. PMID 15004031
- Fijten RR et al. (2013) Pathways for ligand activated nuclear receptors to unravel the genomic responses induced by hepatotoxicants. Curr Drug Metab. PMID 24261707
- Rodríguez-Sosa M et al. (2005) Over-production of IFN-gamma and IL-12 in AhR-null mice. FEBS Lett. PMID 16289099
- Vezina CM et al. (2004) Subchronic exposure to TCDD, PeCDF, PCB126, and PCB153: effect on hepatic gene expression. Environ Health Perspect. PMID 15598615
- Nilsson S et al. (2011) Estrogen receptors: therapies targeted to receptor subtypes. Clin Pharmacol Ther. PMID 21124311
- Jeon MS et al. (2000) The murine IL-2 promoter contains distal regulatory elements responsive to the Ah receptor, a member of the evolutionarily conserved bHLH-PAS transcription factor family. J Immunol. PMID 11120824
- Lindsey S et al. (2011) The aryl hydrocarbon receptor (AHR) transcription factor regulates megakaryocytic polyploidization. Br J Haematol. PMID 21226706
- Mimura J et al. (2003) Functional role of AhR in the expression of toxic effects by TCDD. Biochim Biophys Acta. PMID 12573486
- Haarmann-Stemmann T et al. (2009) Growth factors, cytokines and their receptors as downstream targets of arylhydrocarbon receptor (AhR) signaling pathways. Biochem Pharmacol. PMID 18848820
- Rochette-Egly C et al. (2009) Dynamic and combinatorial control of gene expression by nuclear retinoic acid receptors (RARs). Nucl Recept Signal. PMID 19471584
- Xu RX et al. (2004) A structural basis for constitutive activity in the human CAR/RXRalpha heterodimer. Mol Cell. PMID 15610735
- Kodama S et al. (2004) Nuclear receptors CAR and PXR cross talk with FOXO1 to regulate genes that encode drug-metabolizing and gluconeogenic enzymes. Mol Cell Biol. PMID 15340055
- Timsit YE et al. (2007) CAR and PXR: the xenobiotic-sensing receptors. Steroids. PMID 17284330
- Köhle C et al. (2007) Coordinate regulation of Phase I and II xenobiotic metabolisms by the Ah receptor and Nrf2. Biochem Pharmacol. PMID 17266942
- Pavek P et al. (2008) Xenobiotic-induced transcriptional regulation of xenobiotic metabolizing enzymes of the cytochrome P450 superfamily in human extrahepatic tissues. Curr Drug Metab. PMID 18288955
- Li AC et al. (2004) PPAR- and LXR-dependent pathways controlling lipid metabolism and the development of atherosclerosis. J Lipid Res. PMID 15489539
- Krogsdam AM et al. (2002) Nuclear receptor corepressor-dependent repression of peroxisome-proliferator-activated receptor delta-mediated transactivation. Biochem J. PMID 11903058
- Tachibana K et al. (2005) Gene expression profiling of potential peroxisome proliferator-activated receptor (PPAR) target genes in human hepatoblastoma cell lines inducibly expressing different PPAR isoforms. Nucl Recept. PMID 16197558
- Hockley SL et al. (2007) AHR- and DNA-damage-mediated gene expression responses induced by benzo(a)pyrene in human cell lines. Chem Res Toxicol. PMID 17944540
- Weiss C et al. (2005) TCDD induces c-jun expression via a novel Ah (dioxin) receptor-mediated p38-MAPK-dependent pathway. Oncogene. PMID 15897893
- Han S et al. (2009) Mechanism of vitamin D receptor inhibition of cholesterol 7alpha-hydroxylase gene transcription in human hepatocytes. Drug Metab Dispos. PMID 19106115